ethylene dichloride (part 2 of 2)
Mus musculus, Comparative Toxicogenomics Database, MeSH C024565

- Myo18a, Nbas, Nbeal1, Ncam1, Ncoa4, Nebl, Nefm, Nemp1, Neu2, Neurl1a, Neurl2, Neurog2, Nf2, Nfatc3, Nfia, Nfkbid, Nhsl2, Ninj2, Nipal2, Nkain2, Nkain3, Nkx6-3, Nlrp1a, Nlrp4e, Nmur2, Nnmt, Npff, Nphs1, Npnt, Npvf, Nron, Nsa2, Ntrk1, Nudt5, Nupr2, Nutf2, Nwd1, Nxf2, Nxnl1, Nxph3, Obox1, Oc90, Ocln, Ogdhl, Olfr100, Olfr426, Onecut1, Ooep, Oosp1, Oprd1, Oprm1, Or10aa3, Or10ab5, Or10ac1, Or10d4c, Or10q3, Or10x4, Or13a20, Or13e8, Or14c45, Or14j10, Or1i2, Or1j4, Or1n1b, Or1o1, Or1x2, Or2a20, Or2a51, Or2b7, Or2g1, Or2i1, Or2o1, Or2r11, Or2w25, Or4a71, Or4c116, Or4c118, Or4c124, Or4c15, Or4g17, Or4k50, Or4n4, Or51a5, Or51aa5, Or51ah3, Or51f23b, Or51v14, Or52a5b, Or52ab4, Or52h9, Or52s1b, Or5ak4, Or5al7, Or5b106, Or5b21, Or5bw2, Or5d40, Or5d46, Or5d47, Or5h17, Or5k1, Or5k16, Or5m9b, Or5p55, Or5p56, Or5p58, Or5p63, Or6c5, Or6c68, Or6d12, Or6k8, Or7e178, Or7g12, Or7h8, Or8d2b, Or8g18, Or8g28, Or8g35, Or8g50, Or8k28, Or8k31, Or8s2, Or9m2, Osbp, Otx2, Ovch2, Oxct2b, P3h4, P4ha2, Pa2g4, Pabpc4l, Pacsin3, Pak3, Parp12, Parp2, Patz1, Pax8, Pcdh7, Pcdhb12, Pcdhb7, Pcdhb8, Pck2, Pde11a, Pde8b, Pdia2, Pdlim5, Pds5b, Pdzd7, Peg3os, Pfas (PMID 28960355)
- Pfkfb4, Pfn2, Pgs1, Phgdh, Phtf2, Pi4k2a, Pick1, Pigr, Pigyl, Pik3c2g, Pla2g2e, Pla2g3, Plaa, Plaur, Plch2, Pld1, Plekha4, Plekhg5, Plekhm3, Plod1, Plscr1, Plxna2, Pmm1, Pnkd, Pnma3, Pnp2, Pnrc1, Pold1, Polm, Polq, Polr2c, Polr2i, Polr3e, Popdc2, Pou2af1, Plpp3, Ppid, Ppp1r1c, Ppp1r2, Ppp1r7, Ppp2r1b, Ppp2r5c, Ppp6r2, Npy4r, Pramel32, Prcp, Prdm11, Preb, Prelid3a, Prf1, Prg4, Prkar2a, Prkcq, Prl3b1, Prl6a1, Prm2, Prmt6, Procr, Prom1, Prr22, Prr5, Prr5l, Prune1, Psmc1, Psmd1, Psph, Ptch1, Ptcra, Pter, Ptger1, Pth2, Ptprt, Nectin3, Pycr1, Rab10, Rab33b, Rab37, Rab39a, Rab3c, Rab6a, Ramp1, Ran, Ranbp3l, Ranbp9, Rap1gap, Rapgef3, Raph1, Rarb, Rasd1, Rasgef1c, Rasl10a, Rasl11b, Rbbp6, Rbfox3, Rbm3, Rbms3, Rbmxl1, Rbpms, Reep2, Reg1, Relb, Rell2, Rfx4, Rgs4, Rgs6, Rgs9, Rho, Rimklb, Rims1, Rims4, Rln3, Rmi1, Rnase1, Rnase13, Rnf20, Rpgr, Rpl11, Rpl13, Rpl13a, Rpl14, Rpl17, Rpl18a, Rpl27a, Rpl31, Rpl4, Rpl5, Rps13, Rps21, Rps3a1, Rpsa, Rreb1, Rsph3a, Rtl5, Rtl6, Rtn2, Rtn4rl1, Rtn4rl2, Rusc1, S100a4, Safb2, Samd3, Samhd1, Samsn1, Sbf2, Scaper, Scfd1, Scgb3a2, Scn11a, Scnn1b, Scrn1 (PMID 28960355)
- Sdcbp2, Entr1, Sdhc, Sec31a, Sec61a2, Sell, Sema3g, Serinc2, Serpina1f, Serpina3c, Serpinb12, Serpinb9c, Serpini2, Set, Setd1b, Sf3b2, Sfi1, Sfpq, Sftpb, Sgca, Sgcg, Sgms1, Sgsm2, Sh3bgr, Sh3bp1, Sh3bp5, Shank1, Shroom3, Siglech, Sigmar1, Sipa1l1, Sit1, Six1, Skint6, Slamf8, Slc13a3, Slc22a13, Slc25a22, Slc25a31, Slc25a53, Slc2a13, Slc2a6, Slc30a3, Slc35g3, Slc36a1, Slc36a2, Slc37a2, Slc38a1, Slc38a6, Slc39a13, Slc43a2, Slc4a5, Slc4a7, Slc4a8, Slc8b1, Slf2, Slpi, Sly, Smad1, Smarca1, Smarca4, Smc5, Smcr8, Snhg10, Snrnp200, Snrpd1, Snx6, Socs1, Sorcs1, Sorcs2, Sostdc1, Sox10, Sox17, Sox9, Sp7, Spag8, Spata21, Speer4a1, Speer4b, Speer4d, Speer8-ps1, Spink1, Spink13, Spn, Sprr2a2, Sprr3, Spry2, Spsb1, Sqstm1, Srf, Srl, Srp54a, Srprb, Srsf2, Srsf3, Ssbp1, Ssc4d, Ssc5d, Ssx2ip, Dennd2b, Stag1, Stfa2, Stn1, Ston1, Stpg1, Stra6, Stt3b, Stx11, Stx4a, Sumo2, Svbp, Svil, Syk, Syna, Synj2bp, Synpo2, Synpr, Taar4, Tac2, Tada3, Taf1, Taf5, Tafa5, Tagap, Tas2r113, Tasp1, Tbc1d22b, Tbcd, Tcf4, Tcf7l2, Tcp1, Tcp10b, Tdg, Tdh, Tdpoz2, Tead2, Terf2, Tes, Tff1, Themis, Thrap3, Ticrr, Tifab, Tmc4, Tmco5a, Tmem107, Tmem116, Tmem135, Tmem150a, Tmem150b (PMID 28960355)
- Tmem191, Gprasp3, Tmem33, Tmem72, Tmem80, Tmpo, Tnfaip2, Tnfrsf1a, Tnip1, Tns4, Tor3a, Tpm1, Tpm3, Tpsb2, Traf1, Traf5, Traf6, Tram1l1, Trank1, Trav12-1, Trav14d-3-dv8, Trim2, Trim31, Trim38, Trim43b, Trim6, Trim71, Trim9, Triml1, Triobp, Trmt6, Trnp1, Trpa1, Trpc4, Trps1, Trpv4, Tsks, Tspan17, Ttc14, Ttll1, Ttll6, Ttll9, Ttyh1, Tuba4a, Tyms, Tyro3, Tyw1, Uap1, Ube2i, Ube2k, Ucn, Ufd1, Umod, Unc13b, Unc13d, Usp11, Uts2r, V1rd19, Vamp1, Vash1, Vill, Vmn1r167, Vmn1r172, Vmn1r181, Vmn1r183, Vmn1r194, Vmn1r217, Vmn1r33, Vmn1r48, Vmn1r54, Vmn1r56, Vmn1r8, Vmn1r82, Vmn1r87, Vmn2r13, Vmn2r35, Vmn2r57, Vmn2r60, Vmn2r67, Vmn2r76, Vmn2r88, Vmn2r90, Vmn2r97, Vps13d, Vta1, Vwa5a, Vwc2, Wars1, Bud23, Wdr12, Wdr13, Wdr31, Wdr38, Wdr45b, Wdr49, Wdr86, Wfdc10, Wfdc13, Wfdc16, Wfdc8, Wipf3, Wnt10b, Wnt16, Wnt8b, Wsb2, Wtap, Xlr5c, Xpnpep2, Ypel2, Yy2, Zbtb12, Zc3h13, Zc3h4, Zcchc18, Zdhhc25, Zeb2, Zfhx2, Zfp11, Zfp36l1, Zfp395, Zfp407, Zfp418, Zfp428, Zfp446, Zfp488, Zfp503, Zfp623, Zfp626, Zfp655, Zfp827, Zfp868, Zfyve28, Zic4, Zkscan17, Zkscan2, Znrf2, Znrf4, Zscan4c (PMID 28960355)
- Acnat2, Acot1, Actg1, Akt2, Alg8, Als2cl, Anp32a, Anp32e, Apoa4, Arhgef19, Ascl2, Atp11a, Atp1a4, Atp2a2, Atp2b2, Avpr1a, Bcor, Btd, Cacng5, Ccdc169, Cd9, Cdk2ap2, Cdpf1, Cep41, Chka, Cldn1, Clps, Clpx, Crip2, Crispld2, Ctxn2, Cyp26a1, Cyp26b1, Cyp2b10, Cyp2c38, Cyp2c39, Cyp2e1, Cyp39a1, Cyp4a10, Cyp4a14, Cyp4a31, Cyp4a32, Dcaf12l2, Ddx39a, Dlx5, Dok7, Egfl8, Egr1, Ehhadh, Lbp, Eppk1, Faf1, Fcnb, Fgl1, Fhip1a, Fmo3, Gfi1b, Gja5, Gpr31b, Gsdme, Gstt3, Hhex, Hmgxb4, Hs3st6, Hsd17b11, Hspa4, Hspa5, Hspb1, Hyou1, Ifna5, Ift80, Igfbp2, Ikbke, Inpp5e, Insig2, Itih3, Jun, Kank2, Kcnc1, Kcnma1, Krt18, Krt86, Lancl1, Llgl2, Lmnb1, Ltb4r1, Mast1, Mcc, Mical2, Miga1, Mllt3, Mmp14, Morn5, Mpped1, Nab2, Nav2, Ncald, Neto2, Nhlh1, Nos3, Npy1r, Nrbp2, Nrip2, Nt5e, Nxpe5, Odc1, Or2l13b, Or5ac16, Or5h22, Or6b6, Or8b50, Or8d6, P2rx3, Pcdhac1, Pcsk5, Pdgfra, Pdia4, Pgc, Pif1, Pla2g7, Plekhb2, Plpp3, Pop1, Prdm1, Prelid2, Prl2b1, Prr23a3, Prrt1, Psg28, Pspc1, Pspn, Ptrh1, Pum3, Rab11fip4, Rai1, Rasl2-9, Rdh8, Retn, Retsat, Rnd3, Rnf224, Rpap1, Rpl21, Scarb1, Sdf2l1, Sdk2, Sgpl1, Slc16a10, Slc18b1, Slc29a4, Slc3a1 (PMID 28189721)
- Slc41a2, Slc45a1, Slc66a3, Sox12, Spdye4a, Speer5-ps1, Spns2, Spock1, Sprr1a, Srcin1, Srxn1, Sva, Syngr4, Syvn1, Tceal3, Thpo, Tjp2, Tmem43, Tmem62, Tmprss2, Traf3, Trim13, Trim69, Vldlr, Vmn1r139, Vmn1r174, Vmn1r18, Vmn2r68, Vmn2r-ps54, Vnn1, Wdr70, Wnk3, Wsb1, Zfp217, Zfp341, Zfp598 (PMID 28189721)
- Bax, Casp3, Eif2ak3, Lhcgr (PMID 28973639)
- Fos, Nfkbia, Rela (PMID 30081051)
- Mir182, Mir183, Mir96 (PMID 34560092)
- Aqp4, Mmp9 (PMID 24964198)
- Hmox1, Nfe2l2 (PMID 30664321)
- MIR29B2 (PMID 31734271)
- Nr3c1 (PMID 37150348)

Ethylene dichloride affects the expression of mRNA:
- Ablim1, Adrb1, Aldh3b2, Ano3, Aoah, Arhgap26, Arhgap6, Arid3a, Atp8b5, Atr, Auh, B3gat1, Bard1, Bcas3, Bcl2l15, Bend7, Bhmt, Cabp1, Cacnb2, Ca10, Cav2, Ccbe1, Ccl25, Cd300lf, Cdc26, Cdh4, Cdk14, Cdkn1a, Chrna4, Clec18a, Clps, Cog5, Cpne4, Cpne5, Creld2, Crispld2, Defa1, Dlgap1, Dnajb6, Dop1a, Espn, Esrp1, Etl4, Fan1, Fancc, Fbxw22, Fgf22, Fignl1, Flrt1, Folr1, Foxe1, Frmd4b, Gas2, Gem, Glmn, Gls, Gramd1b, Grm4, H2-Ob, Hsd17b7, Htr2c, Htr4, Hycc2, Icosl, Ifi208, Ikbip, Il1rap, Itsn1, Kcnip1, Kcnj11, Kcnrg, Kdm2a, Krtap6-1, Ksr2, Lrrc31, Map1b, Mettl5, Mgll, Mir17, Mir451a, Mlxip, Mmp24, Mobp, Mro, Ms4a5, Mtnr1a, Myh10, Myh8, Nfe2l3, Ngb, Nlrp9a, Nos3, Nptn, Nrxn3, Nsg2, Obox3, Olfm1, Or7g31, Or8b12, P2rx7, Pakap, Paqr5, Patj, Pde4b, Phactr1, Plekha8, Pogz, Poln, Pon2, Prag1, Pramel34, Prkcb, Prkch, Prph2, Prrg4, Prss29, Pvt1, Qrfpr, Rabgap1l, Rbm20, Rheb, Rngtt, Rp1l1, Rtl8c, Scn3a, Sctr, Scube3, Serpini1, Sgsm1, Six2, Skor1, Slc16a6, Slc26a8, Slc6a1, Slitrk1, Smarca5-ps, Smok3b, Snrpc, Sox5, Spsb4, Spta1, Srgap1, Srgap3, Srsf12, Steap2, Stk32a, Sub1, Sumf2, Syn2, Syncrip (PMID 28960355)
- Syndig1, Tagap1, Tbck, Tbx22, Tceal3, Tenm1, Tgfbr1, Tk1, Tlr7, Tmc6, Tmed5, Tmem220, Tmprss11b, Trgv2, Trp63, Txndc8, Ubox5, Uggt2, Unc5c, Veph1, Vezt, Vmn1r121, Vmn1r30, Vmn2r62, Wasf3, Wdr64, Zbtb37, Zbtb44, Zdhhc2, Zdhhc22, Zfp329, Zfp46, Zfp473, Zfp605, Zfp618, Zfp64, Zic5, Zswim6 (PMID 28960355)
- Cyp11a1, Cyp17a1, Fas, Fasl, Hsd17b1, Hsd3b1, Star, Trp53, Tspo (PMID 28973639)

Ethylene dichloride results in increased expression of protein:
- Bax, Casp3, Gnrh1, Lhcgr (PMID 28973639)
- F11r, Fos, Jun, Rela (PMID 30081051)
- Gclc, Nfe2l2, Nlrp3, Nos2 (PMID 37150348)
- Aqp4, Mmp2, Mmp9 (PMID 24964198)
- Gsr, Hmox1 (PMID 30664321)
- Cycs (PMID 34560092)
- Cyp2e1 (PMID 27301210)

Ethylene dichloride results in decreased expression of protein:
- Bcl2, Creb1, Crem, Crtc1, Ldhc (PMID 28973639)
- Cldn5, Ocln, Tjp1 (PMID 30081051)
- G6pc1, Pygl (PMID 28189721)
- Aqp4 (PMID 31734271)
- Gk (PMID 28960355)
- Pld1 (PMID 34560092)

Ethylene dichloride results in increased phosphorylation of protein:
- Akt1 (PMID 28189721)
- Nfkbia (PMID 30081051)

Ethylene dichloride results in increased cleavage of protein:
- Casp3, Casp8 (PMID 31520740)

Ethylene dichloride affects the expression of protein:
- Cyp11a1, Trp53 (PMID 28973639)

Ethylene dichloride results in increased expression of protein modified form:
- Casp3 (PMID 34560092)

Ethylene dichloride metabolite results in decreased expression of mRNA:
- Gk (PMID 28960355)

Ethylene dichloride results in increased activity of protein:
- Gpt (PMID 28189721)

Ethylene dichloride metabolite results in increased expression of mRNA:
- Mir451a (PMID 28960355)

Interactions in context:
- AQP4 protein affects the susceptibility to ethylene dichloride (PMID 31734271)
- [ethylene dichloride co-treated with Ethanol] results in decreased expression of AQP4 mRNA (PMID 30664321)
- [ethylene dichloride co-treated with Ethanol] results in decreased expression of AQP4 protein (PMID 30664321)
- allyl sulfide inhibits the reaction [[ethylene dichloride co-treated with Ethanol] results in increased expression of CASP1 protein] (PMID 37150348)
- [ethylene dichloride co-treated with Ethanol] results in increased expression of CASP1 protein (PMID 37150348)
- 4-(4-fluorophenyl)-2-(4-hydroxyphenyl)-5-(4-pyridyl)imidazole inhibits the reaction [ethylene dichloride results in decreased expression of CLDN5 protein] (PMID 30081051)
- allyl sulfide inhibits the reaction [[ethylene dichloride co-treated with Ethanol] results in increased expression of CYBB protein] (PMID 37150348)
- [ethylene dichloride co-treated with Ethanol] results in increased expression of CYBB protein (PMID 37150348)
- allyl sulfide inhibits the reaction [[ethylene dichloride co-treated with Ethanol] results in increased expression of CYP2E1 protein] (PMID 37150348)
- allyl sulfide inhibits the reaction [ethylene dichloride results in increased expression of CYP2E1 protein] (PMID 27301210)
- Ethanol promotes the reaction [ethylene dichloride results in increased expression of CYP2E1 mRNA] (PMID 30664321)
- [ethylene dichloride co-treated with Ethanol] results in increased expression of CYP2E1 mRNA (PMID 37150348)
- [ethylene dichloride co-treated with Ethanol] results in increased expression of CYP2E1 protein (PMID 30664321, 37150348)
- ethylene dichloride promotes the reaction [Ethanol results in increased expression of CYP2E1 mRNA] (PMID 30664321)
- 4-(4-fluorophenyl)-2-(4-hydroxyphenyl)-5-(4-pyridyl)imidazole inhibits the reaction [ethylene dichloride results in increased expression of F11R protein] (PMID 30081051)
- 4-(4-fluorophenyl)-2-(4-hydroxyphenyl)-5-(4-pyridyl)imidazole inhibits the reaction [ethylene dichloride results in increased expression of FOS mRNA] (PMID 30081051)
- 4-(4-fluorophenyl)-2-(4-hydroxyphenyl)-5-(4-pyridyl)imidazole inhibits the reaction [ethylene dichloride results in increased expression of FOS protein] (PMID 30081051)
- allyl sulfide inhibits the reaction [[ethylene dichloride co-treated with Ethanol] results in increased expression of GCLC protein] (PMID 37150348)
- [ethylene dichloride co-treated with Ethanol] results in increased expression of GCLC mRNA (PMID 30664321, 37150348)
- [ethylene dichloride co-treated with Ethanol] results in increased expression of GCLC protein (PMID 30664321, 37150348)
- [ethylene dichloride metabolite results in increased abundance of chloroacetic acid] which results in decreased expression of GK mRNA (PMID 28960355)
- Ethanol promotes the reaction [ethylene dichloride results in increased activity of GPT protein] (PMID 37150348)
- Ethanol promotes the reaction [ethylene dichloride results in increased expression of GSR protein] (PMID 30664321)
- [ethylene dichloride co-treated with Ethanol] results in increased expression of GSR mRNA (PMID 30664321)
- allyl sulfide inhibits the reaction [[Ethanol co-treated with ethylene dichloride] results in increased expression of HMOX1 protein] (PMID 37150348)
- [Ethanol co-treated with ethylene dichloride] results in increased expression of HMOX1 protein (PMID 37150348)
- Ethanol promotes the reaction [ethylene dichloride results in increased expression of HMOX1 mRNA] (PMID 30664321)
- Ethanol promotes the reaction [ethylene dichloride results in increased expression of HMOX1 protein] (PMID 30664321)
- HRAS protein results in increased susceptibility to ethylene dichloride (PMID 28421967)
- allyl sulfide inhibits the reaction [[ethylene dichloride co-treated with Ethanol] results in increased expression of IL18 protein] (PMID 37150348)
- [ethylene dichloride co-treated with Ethanol] results in increased expression of IL18 protein (PMID 37150348)
- allyl sulfide inhibits the reaction [[ethylene dichloride co-treated with Ethanol] results in increased expression of IL1B protein] (PMID 37150348)
- [ethylene dichloride co-treated with Ethanol] results in increased expression of IL1B protein (PMID 37150348)
- allyl sulfide inhibits the reaction [[ethylene dichloride co-treated with Ethanol] results in increased expression of IL6 protein] (PMID 37150348)
- [ethylene dichloride co-treated with Ethanol] results in increased expression of IL6 protein (PMID 37150348)
- [4-(4-fluorophenyl)-2-(4-hydroxyphenyl)-5-(4-pyridyl)imidazole co-treated with ethylene dichloride] results in decreased expression of JUN protein (PMID 30081051)
- 4-(4-fluorophenyl)-2-(4-hydroxyphenyl)-5-(4-pyridyl)imidazole inhibits the reaction [ethylene dichloride results in increased expression of JUN protein] (PMID 30081051)
- [ethylene dichloride metabolite results in increased abundance of chloroacetic acid] which results in increased expression of MIR451A mRNA (PMID 28960355)
- 4-(4-fluorophenyl)-2-(4-hydroxyphenyl)-5-(4-pyridyl)imidazole inhibits the reaction [ethylene dichloride results in increased expression of MMP9 mRNA] (PMID 30081051)
- 4-(4-fluorophenyl)-2-(4-hydroxyphenyl)-5-(4-pyridyl)imidazole inhibits the reaction [ethylene dichloride results in increased expression of MMP9 protein] (PMID 30081051)
- allyl sulfide inhibits the reaction [[ethylene dichloride co-treated with Ethanol] results in increased expression of NFE2L2 protein] (PMID 37150348)
- Ethanol promotes the reaction [ethylene dichloride results in increased expression of NFE2L2 mRNA] (PMID 30664321)
- [ethylene dichloride co-treated with Ethanol] results in increased expression of NFE2L2 mRNA (PMID 37150348)
- [ethylene dichloride co-treated with Ethanol] results in increased expression of NFE2L2 protein (PMID 30664321, 37150348)
- 4-(4-fluorophenyl)-2-(4-hydroxyphenyl)-5-(4-pyridyl)imidazole inhibits the reaction [ethylene dichloride results in increased expression of NFKBIA mRNA] (PMID 30081051)
- 4-(4-fluorophenyl)-2-(4-hydroxyphenyl)-5-(4-pyridyl)imidazole inhibits the reaction [ethylene dichloride results in increased phosphorylation of NFKBIA protein] (PMID 30081051)
- allyl sulfide inhibits the reaction [[ethylene dichloride co-treated with Ethanol] results in increased expression of NLRP3 protein] (PMID 37150348)
- [ethylene dichloride co-treated with Ethanol] results in increased expression of NLRP3 protein (PMID 37150348)
- allyl sulfide inhibits the reaction [[ethylene dichloride co-treated with Ethanol] results in increased expression of NOS2 protein] (PMID 37150348)
- [ethylene dichloride co-treated with Ethanol] results in increased expression of NOS2 protein (PMID 37150348)
- allyl sulfide inhibits the reaction [[ethylene dichloride co-treated with Ethanol] results in increased expression of NOX4 protein] (PMID 37150348)
- [ethylene dichloride co-treated with Ethanol] results in increased expression of NOX4 protein (PMID 37150348)
- allyl sulfide inhibits the reaction [[ethylene dichloride co-treated with Ethanol] results in increased expression of NR3C1 protein] (PMID 37150348)
- [ethylene dichloride co-treated with Ethanol] results in increased expression of NR3C1 mRNA (PMID 37150348)
- [ethylene dichloride co-treated with Ethanol] results in increased expression of NR3C1 protein (PMID 37150348)
- 4-(4-fluorophenyl)-2-(4-hydroxyphenyl)-5-(4-pyridyl)imidazole inhibits the reaction [ethylene dichloride results in decreased expression of OCLN protein] (PMID 30081051)
- [ethylene dichloride co-treated with Ethanol] results in decreased expression of OCLN mRNA (PMID 30664321)
- [ethylene dichloride co-treated with Ethanol] results in decreased expression of OCLN protein (PMID 30664321)
- allyl sulfide inhibits the reaction [[ethylene dichloride co-treated with Ethanol] results in increased expression of PYCARD protein] (PMID 37150348)
- [ethylene dichloride co-treated with Ethanol] results in increased expression of PYCARD protein (PMID 37150348)
- 4-(4-fluorophenyl)-2-(4-hydroxyphenyl)-5-(4-pyridyl)imidazole inhibits the reaction [ethylene dichloride results in increased expression of RELA mRNA] (PMID 30081051)
- 4-(4-fluorophenyl)-2-(4-hydroxyphenyl)-5-(4-pyridyl)imidazole inhibits the reaction [ethylene dichloride results in increased expression of RELA protein] (PMID 30081051)
- 4-(4-fluorophenyl)-2-(4-hydroxyphenyl)-5-(4-pyridyl)imidazole inhibits the reaction [ethylene dichloride results in decreased expression of TJP1 protein] (PMID 30081051)
- [ethylene dichloride co-treated with Ethanol] results in decreased expression of TJP1 mRNA (PMID 30664321)
- [ethylene dichloride co-treated with Ethanol] results in decreased expression of TJP1 protein (PMID 30664321)
- allyl sulfide inhibits the reaction [[ethylene dichloride co-treated with Ethanol] results in increased expression of TNF protein] (PMID 37150348)
- [ethylene dichloride co-treated with Ethanol] results in increased expression of TNF protein (PMID 37150348)
- allyl sulfide inhibits the reaction [[ethylene dichloride co-treated with Ethanol] results in increased expression of TXNIP protein] (PMID 37150348)
- [ethylene dichloride co-treated with Ethanol] results in increased expression of TXNIP protein (PMID 37150348)

Effects on cell and tissue processes:
- ethylene dichloride results in increased apoptotic process, in Liver (PMID 31520740)
- ethylene dichloride results in increased cAMP biosynthetic process, in Testis (PMID 28973639)
- [ethylene dichloride co-treated with Ethanol] results in increased detection of oxidative stress, in Liver (PMID 37150348)
- [[ethylene dichloride co-treated with Ethanol] results in increased detection of oxidative stress] which results in increased abundance of Malondialdehyde, in Liver (PMID 37150348)
- ethylene dichloride metabolite inhibits the reaction [Glycerol results in increased gluconeogenesis], in Liver, Cell Line (PMID 28960355)
- [ethylene dichloride metabolite results in increased abundance of chloroacetic acid] inhibits the reaction [Glycerol results in increased gluconeogenesis], in Liver, Cell Line (PMID 28960355)
- ethylene dichloride results in decreased gluconeogenesis, in Blood (PMID 28960355)
- ethylene dichloride results in increased glycerol biosynthetic process, in Liver (PMID 28960355)
- ethylene dichloride results in increased glycogen biosynthetic process, in Liver (PMID 28189721, 28960355)
- [ethylene dichloride co-treated with Ethanol] results in increased L-aspartate:2-oxoglutarate aminotransferase activity, in Serum (PMID 37150348)
- ethylene dichloride results in increased L-aspartate:2-oxoglutarate aminotransferase activity, in Serum (PMID 28189721)
- ethylene dichloride results in increased L-aspartate:2-oxoglutarate aminotransferase activity, in Blood (PMID 28960355)
- [ethylene dichloride co-treated with Ethanol] results in increased lipid oxidation, in Brain (PMID 30664321)
- [[ethylene dichloride co-treated with Ethanol] results in increased lipid oxidation] which results in increased abundance of Malondialdehyde, in Brain (PMID 30664321)
- ethylene dichloride results in increased luteinizing hormone secretion, in Plasma (PMID 28973639)
- ethylene dichloride results in decreased maintenance of blood-brain barrier, in Cerebrum, Blood-Brain Barrier (PMID 30081051)
- ethylene dichloride results in increased positive regulation of apoptotic DNA fragmentation, in Cerebral Cortex (PMID 34560092)
- ethylene dichloride results in increased positive regulation of apoptotic process, in Seminiferous Tubules, Germ Cells (PMID 28973639)
- ethylene dichloride results in increased positive regulation of intrinsic apoptotic signaling pathway, in Cerebral Cortex (PMID 34560092)
- ethylene dichloride results in decreased spermatogenesis, in Testis (PMID 28973639)
- ethylene dichloride results in increased testosterone biosynthetic process, in Testis (PMID 28973639)
- ethylene dichloride results in increased testosterone secretion, in Plasma (PMID 28973639)
- ethylene dichloride results in increased triglyceride biosynthetic process, in Liver (PMID 28189721, 28960355)
- ethylene dichloride results in increased triglyceride biosynthetic process, in Blood (PMID 28189721, 28960355)
- AQP4 protein affects the reaction [ethylene dichloride results in increased water transport], in Brain (PMID 31734271)
- ethylene dichloride results in increased water transport, in Brain (PMID 31734271)
